A lipid-related gene of Rattus norvegicus (LIPID MAPS Proteome Database).

KEGG pathways: Fat digestion and absorption
GO function: acetyltransferase activity (IEA)
GO process: diacylglycerol biosynthetic process (IEA); intestinal absorption (IEA)
GO component: endoplasmic reticulum (IEA)
Domains: Diacylglycerol acyltransferase

Together, these records describe Mogat2, monoacylglycerol O-acyltransferase 2 (Rattus norvegicus).